Reaction: 3-hydroxy-(5Z,8Z)-tetradecadienoyl-CoA = (2E,5Z,8Z)-tetradecatrienoyl-CoA + H2O
Not balanced or not checked.
Compounds:
- 3-hydroxy-(5Z,8Z)-tetradecadienoyl-CoA (MNXM1091838; biggM:3htd58coa)
- (2E,5Z,8Z)-tetradecatrienoyl-CoA (MNXM1094251; biggM:td258coa)
- H2O (WATER; mnx:WATER), H2O, charge 0, SMILES [H]O[H]

The same reaction in each source database:
- BiGG: 3-hydroxy-(5Z,8Z)-tetradecadienoyl-CoA = H2O H2O + (2E,5Z,8Z)-tetradecatrienoyl-CoA

Names: Enoyl-CoA hydratase (14:3(2E,5Z,8Z))

Source identifiers: BiGG ECH143_2E5Z8Z_m, BiGG ECH143_2E5Z8Z_x
MetaNetX MNXR156058
